EC 3.3.2.9: microsomal epoxide hydrolase (BRENDA) (part 4 of 6)
Reaction: 1-(4-methoxyphenyl)-N-methyl-N-[(3-methyloxetan-3-yl)methyl]methanamine + H2O = 2-({[(4-methoxyphenyl)methyl](methyl)amino}methyl)-2-methylpropane-1,3-diol

Graziano, C.; Comin, C.E.; Crisci, C.; Novelli, L.; Politi, L.; Messerini, L.; Andreani, M.; Porfirio, B. Functional polymorphisms of the microsomal epoxide hydrolase gene: a reappraisal on a early-onset lung cancer patients series (2009), Lung Cancer, 63, 187-193.
Organisms: Homo sapiens
Localisation: microsome
Source tissue: lung adenocarcinoma cell
Variants: H139R (there is a significant association between early-onset lung cancer and the presence of EPHX1 exon 4 variant H139R)
Names used: EPHX1

Pushparajah, D.S.; Umachandran, M.; Plant, K.E.; Plant, N.; Ioannides, C. Differential response of human and rat epoxide hydrolase to polycyclic aromatic hydrocarbon exposure: studies using precision-cut tissue slices (2008), Mutat. Res., 640, 153-161.
Organisms: Homo sapiens, Rattus norvegicus
Substrates and products: benzo[a]pyrene 5-oxide + H2O -> ? [Homo sapiens, Rattus norvegicus]; cis-stilbene oxide + H2O -> (1R,2R)-1,2-diphenylethane-1,2-diol [Homo sapiens, Rattus norvegicus]
Activators (+): benzo[a]pyrene, dibenzo[a,h]anthracene and fluoranthene give rise to a statistically significant increase in epoxide hydrolase activity, which is accompanied by a concomitant increase in epoxide hydrolase protein levels, dibenzo[a,l]pyrene, benzo[b]fluoranthene and 1-methylphenanthrene, influence neither activity nor enzyme protein levels [Homo sapiens, Rattus norvegicus]
Localisation: microsome [Homo sapiens, Rattus norvegicus]
Source tissue: liver [Homo sapiens, Rattus norvegicus]; lung (in the rat basal lung epoxide hydrolase activity is much lower than liver) [Rattus norvegicus]

Ockenga, J.; Strunck, S.; Post, C.; Schulz, H.U.; Halangk, J.; Pfuetzer, R.H.; Loehr, M.; Oettle, H.; Kage, A.; Rosendahl, J.; Keim, V.; Drenth, J.P.; Jansen, J.B.; Lochs, H.; Witt, H. The role of epoxide hydrolase Y113H gene variant in pancreatic diseases (2009), Pancreas, 38, e97-e101.
Organisms: Homo sapiens
Substrates and products: cis-stilbene oxide + H2O -> (1R,2R)-1,2-diphenylethane-1,2-diol; styrene oxide + H2O -> 1-phenylethane-1,2-diol
Localisation: microsome
Variants: Y113H (the mutation leads to altered enzyme activity, but is not associated with pancreatic diseases)
Application: medicine (EPHX1 does not play a role in the initiation of pancreatic inflammation or cancer)
Names used: EPHX1

Morisseau, C.; Hammock, B.D. Gerry Brooks and epoxide hydrolases: four decades to a pharmaceutical (2008), Pest Manag. Sci., 64, 594-609.
Organisms: Homo sapiens, Mus musculus
Natural substrates and products: mEH mediates the transport of bile acid in the liver [Mus musculus, Homo sapiens]
Substrates and products: 1,2,3,4,9,9-hexachloro-6,7-epoxy-1,4,4a,5,6,7,8,8a-octahydro-1,4-methanonaphthalene + H2O -> 1,2,3,4,9,9-hexachloro-1,4,4a,5,6,7,8,8a-octahydro-1,4-methanonaphthalene-6,7-diol (excellent and selective substrate for mEH) [Mus musculus, Homo sapiens]; 16alpha,17alpha-epoxyandrosten-3-one + H2O -> ? (endogenous substrate of mEH) [Mus musculus, Homo sapiens]; cis-stilbene oxide + H2O -> (1R,2R)-1,2-diphenylethane-1,2-diol [Mus musculus, Homo sapiens]; mEH prefers mono- and cis-1,2-disubstituted epoxides, while gem-di-, trans-di-, tri- and tetrasubstituted epoxides are low-turnover substrates or inhibitors [Mus musculus, Homo sapiens]; trans-stilbene oxide + H2O -> 1,2-diphenylethane-1,2-diol [Mus musculus, Homo sapiens]
Inhibitors (-): 1,1,1-trichloro-2,3-epoxypropane [Homo sapiens, Mus musculus]; Cyclohexene oxide [Homo sapiens, Mus musculus]; elaidamide (most potent inhibitor, has a mix of competitive and non-competitive inhibition kinetics) [Homo sapiens, Mus musculus]; progabide (low micromolar inhibitor) [Homo sapiens, Mus musculus]; valpromide (low micromolar inhibitor) [Homo sapiens, Mus musculus]
Ki: 0.00007 mM for elaidamide [Homo sapiens]
Localisation: membrane (mEH is also associated with the nuclear and plasma membranes) [Mus musculus, Homo sapiens]; microsome [Mus musculus, Homo sapiens]; smooth endoplasmic reticulum (mEH is mostly found attached to the smooth endoplasmic reticulum) [Mus musculus, Homo sapiens]
Source tissue: adrenal gland (mEH is particularly concentrated in the adrenal gland) [Mus musculus, Homo sapiens]; heart (mEH is particularly concentrated in the heart) [Mus musculus, Homo sapiens]; liver (mEH is particularly concentrated in the liver) [Mus musculus, Homo sapiens]; lung (mEH is particularly concentrated in the lung) [Mus musculus, Homo sapiens]; ovarian follicle [Mus musculus]; ovary [Mus musculus]; testis (mEH is particularly concentrated in the testis) [Mus musculus, Homo sapiens]
Molecular weight: 50000 Da [Mus musculus, Homo sapiens]
Names used: mEH [Mus musculus, Homo sapiens]

Hu, G.; Shi, Z.; Hu, J.; Zou, G.; Peng, G.; Ran, P. Association between polymorphisms of microsomal epoxide hydrolase and COPD: results from meta-analyses (2008), Respirology, 13, 837-850.
Organisms: Homo sapiens
Variants: H139R (the mutation is a genetic contributor to chronic obstructive pulmonary disease susceptibility); Y113H (the mutation is a genetic contributor to chronic obstructive pulmonary disease susceptibility)
Names used: EPHX1

Keating, A.F.; Sipes, I.G.; Hoyer, P.B. Expression of ovarian microsomal epoxide hydrolase and glutathione S-transferase during onset of VCD-induced ovotoxicity in B6C3F(1) mice (2008), Toxicol. Appl. Pharmacol., 230, 109-116.
Organisms: Mus musculus, Mus musculus B6C3F1
Substrates and products: cis-stilbene oxide + H2O -> (1R,2R)-1,2-diphenylethane-1,2-diol [Mus musculus, Mus musculus B6C3F1]
Activators (+): increased expression of mEH mRNA is detected after 4 days of 4-vinylcyclohexene diepoxide exposure [Mus musculus]
Localisation: microsome [Mus musculus]
Source tissue: oocyte [Mus musculus]; ovary [Mus musculus]
Names used: mEH [Mus musculus]

Jain, M.; Tilak, A.R.; Upadhyay, R.; Kumar, A.; Mittal, B. Microsomal epoxide hydrolase (EPHX1), slow (exon 3, 113His) and fast (exon 4, 139Arg) alleles confer susceptibility to squamous cell esophageal cancer (2008), Toxicol. Appl. Pharmacol., 230, 247-251.
Organisms: Homo sapiens
Substrates and products: cis-stilbene oxide + H2O -> (1R,2R)-1,2-diphenylethane-1,2-diol
Localisation: microsome
Variants: H139R (the mutant exhibits low risk for squamous cell esophageal cancer); Y113H (the mutation is associated with higher risk of squamous cell esophageal cancer)
Application: medicine (patients with exon 3 genotypes (Tyr113His, His113His) and 113His allele are at risk of squamous cell esophageal cancer, none of haplotype combinations of exon 3 (Y113H) and exon 4 (H139R) polymorphisms show modulation of risk for squamous cell esophageal cancer)
Names used: EPHX1

Keating, A.F.; Rajapaksa, K.S.; Sipes, I.G.; Hoyer, P.B. Effect of CYP2E1 gene deletion in mice on expression of microsomal epoxide hydrolase in response to VCD exposure (2008), Toxicol. Sci., 105, 351-359.
Organisms: Mus musculus, Mus musculus 129S1/SvImJ
Substrates and products: 4-vinylcyclohexene diepoxide + H2O -> 4-(1,2-dihydroxy)ethyl-1,2-dihydroxycyclohexane [Mus musculus, Mus musculus 129S1/SvImJ]; cis-stilbene oxide + H2O -> (1R,2R)-1,2-diphenylethane-1,2-diol [Mus musculus, Mus musculus 129S1/SvImJ]; cytochrome P450 isoform 1B1 + H2O -> 7,12-dimethylbenz(a)anthracene-3,4-diol [Mus musculus, Mus musculus 129S1/SvImJ]
Activators (+): 4-vinylcyclohexene diepoxide (0.005 mM) causes an increase in mEH mRNA by 0.5fold at day 10 [Mus musculus]
Localisation: microsome [Mus musculus]
Source tissue: ovarian follicle [Mus musculus]; ovary [Mus musculus]
Molecular weight: 50000 Da (SDS-PAGE) [Mus musculus]
Names used: mEH [Mus musculus]

Makmor-Bakry, M.; Sills, G.J.; Hitiris, N.; Butler, E.; Wilson, E.A.; Brodie, M.J. Genetic variants in microsomal epoxide hydrolase influence carbamazepine dosing (2009), Clin. Neuropharmacol., 32, 205-212.
Organisms: Homo sapiens
Protein: patients with epilepsy
Localisation: microsome
Variants: genotyping and identifcation of single nucleotide polymorphisms c416A/G, rs2234922, and c337T/C, role of the mutations in carbamazepine treatement of epilepsy, overview
Cloning: genotyping
Names used: EPHX1

Kiran, M.; Chawla, Y.K.; Jain, M.; Kaur, J. Haplotypes of microsomal epoxide hydrolase and x-ray cross-complementing group 1 genes in Indian hepatocellular carcinoma patients (2009), DNA Cell Biol., 28, 573-577.
Organisms: Homo sapiens
Protein: Indian hepatocellular carcinoma patients
Function: malfunction (association of GSTT1 and GSTM1 null genotypes and mEPHX polymorphisms with hepatitis virus-related HCC risk in an Indian population)
Localisation: microsome
Source tissue: hepatoma cell; liver
Variants: H139R (the naturally occuring mutation is a risk factor for hepatocellular carcinoma with both control and chronic hepatitis-infected individuals, association of GSTT1 and GSTM1 null genotypes and mEPHX polymorphisms with hepatitis virus-related HCC risk in an Indian population. Frequencies in hepatocellular carcinoma, controls, and the chronic viral hepatitis subjects, respectively, overview); Y133H (naturally occuring mutation, frequencies in hepatocellular carcinoma, controls, and the chronic viral hepatitis subjects, respectively, overview)
Cloning: genotyping
Names used: mEPHX

Lee, J.; Nordestgaard, B.G.; Dahl, M. EPHX1 polymorphisms, COPD and asthma in 47,000 individuals and in meta-analysis (2011), Eur. Respir. J., 37, 18-25.
Organisms: Homo sapiens
Protein: Danish population
Function: malfunction (genetically reduced EPHX1 activity is not a major risk factor for COPD and asthma, overview)
Localisation: microsome
Variants: A139G (a naturally occuring polymorphism, leads to reduced EPHX1 activity, but is not involved in pathogeneiss of asthma and COPD); T113C (a naturally occuring polymorphism, leads to reduced EPHX1 activity, but is not involved in pathogeneiss of asthma and COPD)
Cloning: genotyping of patients from the Copenhagen City Heart Study for EPHX1 polymorphisms
Names used: EPHX1

Popp, S.L.; Abele, I.S.; Buck, M.B.; Stope, M.B.; Blok, L.J.; Hanifi-Moghaddam, P.; Burger, C.W.; Fritz, P.; Knabbe, C. Microsomal epoxide hydrolase expression in the endometrial uterine corpus is regulated by progesterone during the menstrual cycle (2010), J. Mol. Histol., 41, 111-119.
Organisms: Homo sapiens
Protein: gene EPHX1
Expression: mEH expression is regulated by progesterone, but only in the presence of the progesterone receptors as well as estrogene receptor alpha, overview; up-regulated (increase of mEH expression after treatment with medroxy-progesterone 17-acetate in the estrogene receptor alpha-containing ECC1-PRAB72 cells, but not in estrogene receptor alpha-negative IKPRAB-36 cells)
Localisation: microsome
Source tissue: uterine endometrium (regulation of mEH during the menstrual cycle: during the first half mEH expression is low, increases during the second half and reaches highest levels during pregnancy, immunohistochemical analysis, overview)
Subunits: x * 50000
Molecular weight: 50000 Da (x * 50000)
Cloning: gene EPHX1, located on chromosome 1
Names used: mEH; microsomal epoxide hydrolase is a member of the family of epoxide hydrolases

Shin, E.J.; Bing, G.; Chae, J.S.; Kim, T.W.; Bach, J.H.; Park, D.H.; Yamada, K.; Nabeshima, T.; Kim, H.C. Role of microsomal epoxide hydrolase in methamphetamine-induced drug dependence in mice (2009), J. Neurosci. Res., 87, 3679-3686.
Organisms: Mus musculus
Function: physiological function (microsomal epoxide hydrolase and cytochrome P-450 ensure the rapid detoxification of epoxides generated during the oxidative metabolism of xenobiotics)
Expression: up-regulated (repeated administration of methamphetamine, METH, results in an increase in mEH-positive glia-like cells, mobilization of astroglial cells to synthesize mEH in response to METH)
Localisation: microsome; synaptosome
Source tissue: astroglial cell; glial cell
Variants: significant difference in extracellular dopamine uptake is observed between mEH-/- and wild-type mice
Cloning: expression analysis
Names used: mEH

Marowsky, A.; Burgener, J.; Falck, J.R.; Fritschy, J.M.; Arand, M. Distribution of soluble and microsomal epoxide hydrolase in the mouse brain and its contribution to cerebral epoxyeicosatrienoic acid metabolism (2009), Neuroscience, 163, 646-661.
Organisms: Mus musculus, Mus musculus C57BL/6
Protein: C57BL/6 mice [Mus musculus, Mus musculus C57BL/6]
Natural substrates and products: (5Z,11Z,14Z)-8,9-epoxyeicosatrienoic acid + H2O -> (5Z,11Z,14Z)-8,9-dihydroxyeicosatrienoic acid [Mus musculus, Mus musculus C57BL/6]; (5Z,8Z,11Z)-14,15-epoxyeicosatrienoic acid + H2O -> (5Z,8Z,11Z)-14,15-dihydroxyeicosatrienoic acid [Mus musculus, Mus musculus C57BL/6]; (5Z,8Z,14Z)-11,12-epoxyeicosatrienoic acid + H2O -> (5Z,8Z,14Z)-11,12-dihydroxyeicosatrienoic acid [Mus musculus, Mus musculus C57BL/6]; (8Z,11Z,14Z)-5,6-epoxyeicosatrienoic acid + H2O -> (8Z,11Z,14Z)-5,6-dihydroxyeicosatrienoic acid [Mus musculus, Mus musculus C57BL/6]
KM: 0.00025 mM for (5Z,8Z,11Z)-14,15-epoxyeicosatrienoic acid [Mus musculus]; 0.0005 mM for (5Z,8Z,14Z)-11,12-epoxyeicosatrienoic acid [Mus musculus]; 0.001 mM for (8Z,11Z,14Z)-5,6-epoxyeicosatrienoic acid [Mus musculus]; 0.001 mM for (5Z,11Z,14Z)-8,9-epoxyeicosatrienoic acid [Mus musculus]
kcat/KM: 0.01 mM-1 s-1 for (5Z,11Z,14Z)-8,9-epoxyeicosatrienoic acid [Mus musculus]; 0.01 mM-1 s-1 for (5Z,8Z,11Z)-14,15-epoxyeicosatrienoic acid [Mus musculus]; 0.02 mM-1 s-1 for (5Z,8Z,14Z)-11,12-epoxyeicosatrienoic acid [Mus musculus]; 5 mM-1 s-1 for (8Z,11Z,14Z)-5,6-epoxyeicosatrienoic acid [Mus musculus]
Function: metabolism (epoxide hydrolases comprise a family of enzymes important in detoxification and conversion of lipid signaling molecules, namely epoxyeicosatrienoic acids. Microsomal epoxide hydrolase is involved in the cerebral epoxyeicosatrienoic acid metabolism) [Mus musculus]
Localisation: microsome [Mus musculus]
Source tissue: amygdala (specific nuclei) [Mus musculus]; astrocyte [Mus musculus]; brain (mEH distribution, immunohistochemical analysis, overview. mEH immunoreactivity is present in specific neuronal populations of the hippocampus, striatum, amygdala, and cerebellum, as well as in a fraction of astrocytes) [Mus musculus]; cerebellum [Mus musculus]; choroid plexus [Mus musculus]; corpus striatum [Mus musculus]; hindbrain (specific nuclei) [Mus musculus]; hippocampus [Mus musculus]; midbrain (specific nuclei) [Mus musculus]; neuron [Mus musculus]; vascular cell (endothelial and smooth muscle cells) [Mus musculus]
Cloning: expression pattern of mEH [Mus musculus]
Names used: mEH [Mus musculus]

Morisseau, C.; Bernay, M.; Escaich, A.; Sanborn, J.R.; Lango, J.; Hammock, B.D. Development of fluorescent substrates for microsomal epoxide hydrolase and application to inhibition studies (2011), Anal. Biochem., 414, 154-162.
Organisms: Homo sapiens, Rattus norvegicus
Substrates and products: 4-methyl-2-oxo-2H-chromen-7-yl oxiran-2-ylmethyl carbonate + H2O -> ? [Homo sapiens, Rattus norvegicus]; 4-nitrophenyl 3-(oxiran-2-yl)propanoate + H2O -> ? [Homo sapiens, Rattus norvegicus]; 4-nitrophenyl 6-oxabicyclo[3.1.0]hexane-3-carboxylate + H2O -> ? [Homo sapiens, Rattus norvegicus]; cis-stilbene oxide + H2O -> (1R,2R)-1,2-diphenylethane-1,2-diol [Homo sapiens, Rattus norvegicus]; cyano(6-methoxy-naphthalen-2-yl)methyl glycidyl carbonate + H2O -> ? (synthetic fluorescent substrate) [Homo sapiens, Rattus norvegicus]
Inhibitors (-): (9E)-octadec-9-enamide [Homo sapiens, Rattus norvegicus]; 12-hydroxyoctadecanamide [Homo sapiens, Rattus norvegicus]; 2-(nonylsulfanyl)propanamide [Homo sapiens, Rattus norvegicus]
IC50: 0.0004 mM for 2-(nonylsulfanyl)propanamide (substrate cis-stilbene oxide, pH 9.0, 37°C) [Rattus norvegicus]; 0.0005 mM for 2-(nonylsulfanyl)propanamide (substrate cis-stilbene oxide, pH 9.0, 37°C) [Homo sapiens]; 0.0005 mM for (9E)-octadec-9-enamide (substrate cis-stilbene oxide, pH 9.0, 37°C) [Rattus norvegicus]; 0.001 mM for (9E)-octadec-9-enamide (substrate cis-stilbene oxide, pH 9.0, 37°C) [Homo sapiens]; 0.0011 mM for 12-hydroxyoctadecanamide (substrate cis-stilbene oxide, pH 9.0, 37°C) [Rattus norvegicus]; 0.0026 mM for 12-hydroxyoctadecanamide (substrate cis-stilbene oxide, pH 9.0, 37°C) [Homo sapiens]; 0.0042 mM for 2-(nonylsulfanyl)propanamide (substrate cyano(6-methoxy-naphthalen-2-yl)methyl glycidyl carbonate, pH 9.0, 37°C) [Rattus norvegicus]; 0.006 mM for 2-(nonylsulfanyl)propanamide (substrate cyano(6-methoxy-naphthalen-2-yl)methyl glycidyl carbonate, pH 9.0, 37°C) [Homo sapiens]; 0.063 mM for (9E)-octadec-9-enamide (substrate cyano(6-methoxy-naphthalen-2-yl)methyl glycidyl carbonate, pH 9.0, 37°C) [Rattus norvegicus]; 0.123 mM for 12-hydroxyoctadecanamide (substrate cyano(6-methoxy-naphthalen-2-yl)methyl glycidyl carbonate, pH 9.0, 37°C) [Rattus norvegicus]; 0.14 mM for (9E)-octadec-9-enamide (substrate cyano(6-methoxy-naphthalen-2-yl)methyl glycidyl carbonate, pH 9.0, 37°C) [Homo sapiens]; 0.2 mM for 12-hydroxyoctadecanamide (or above, substrate cyano(6-methoxy-naphthalen-2-yl)methyl glycidyl carbonate, pH 9.0, 37°C) [Homo sapiens]
KM: 0.0023 mM for cyano(6-methoxy-naphthalen-2-yl)methyl glycidyl carbonate (pH 9.0, 37°C) [Rattus norvegicus]; 0.0038 mM for cyano(6-methoxy-naphthalen-2-yl)methyl glycidyl carbonate (pH 9.0, 37°C) [Homo sapiens]; 0.012 mM for 4-methyl-2-oxo-2H-chromen-7-yl oxiran-2-ylmethyl carbonate (pH 9.0, 37°C) [Homo sapiens]; 0.022 mM for 4-methyl-2-oxo-2H-chromen-7-yl oxiran-2-ylmethyl carbonate (pH 9.0, 37°C) [Rattus norvegicus]; 0.035 mM for cis-stilbene oxide (pH 9.0, 37°C) [Rattus norvegicus]; 0.141 mM for cis-stilbene oxide (pH 9.0, 37°C) [Homo sapiens]
Specific activity: 0.021 µmol/min/mg (substrate 4-methyl-2-oxo-2H-chromen-7-yl oxiran-2-ylmethyl carbonate, pH 9.0, 37°C) [Homo sapiens]; 0.023 µmol/min/mg (substrate 4-nitrophenyl 3-(oxiran-2-yl)propanoate, pH 9.0, 37°C) [Rattus norvegicus]; 0.025 µmol/min/mg (substrate cyano(6-methoxy-naphthalen-2-yl)methyl glycidyl carbonate, pH 9.0, 37°C) [Homo sapiens]; 0.029 µmol/min/mg (substrate 4-nitrophenyl 6-oxabicyclo[3.1.0]hexane-3-carboxylate, pH 9.0, 37°C) [Rattus norvegicus]; 0.048 µmol/min/mg (substrate 4-methyl-2-oxo-2H-chromen-7-yl oxiran-2-ylmethyl carbonate, pH 9.0, 37°C) [Rattus norvegicus]; 0.051 µmol/min/mg (substrate 4-nitrophenyl 6-oxabicyclo[3.1.0]hexane-3-carboxylate, pH 9.0, 37°C) [Homo sapiens]; 0.068 µmol/min/mg (substrate cyano(6-methoxy-naphthalen-2-yl)methyl glycidyl carbonate, pH 9.0, 37°C) [Rattus norvegicus]; 0.072 µmol/min/mg (substrate 4-nitrophenyl 3-(oxiran-2-yl)propanoate, pH 9.0, 37°C) [Homo sapiens]
Storage: 4°C, stable for at least 3 months [Homo sapiens, Rattus norvegicus]
Application: analysis (development of a fluorescence-based assay using substrate cyano(6-methoxy-naphthalen-2-yl)methyl glycidyl carbonate and application as a useful tool for the discovery of structure-activity relationships among mEH inhibitors and for the screening chemical library with high accuracy and with a Z' value of approximately 0.7) [Homo sapiens, Rattus norvegicus]

Abdull Razis, A.F.; Bagatta, M.; De Nicola, G.R.; Iori, R.; Ioannides, C. Induction of epoxide hydrolase and glucuronosyl transferase by isothiocyanates and intact glucosinolates in precision-cut rat liver slices: importance of side-chain substituent and chirality (2011), Arch. Toxicol., 85, 919-927.
Organisms: Rattus norvegicus
Activators (+): erucin (exposure of liver slices to erucin results in elevated glucuronosyl transferase and epoxide hydrolase activities and expression); glucoerucin (exposure of liver slices to glucoerucin causes a marked increase in the activity and expression of the microsomal epoxide hydrolase but has no effect on glucuronosyl transferase activity); glucoraphanin (exposure of liver slices to glucoraphanin causes a marked increase in the activity and expression of the microsomal epoxide hydrolase but has no effect on glucuronosyl transferase activity); phenethyl isothiocyanate (exposure of liver slices to phenethyl isothiocyanate results in elevated glucuronosyl transferase and epoxide hydrolase activities and expression); R-sulforaphane (exposure of liver slices to R-sulforaphane causes a marked increase in the activity and expression of the microsomal epoxide hydrolase)
Source tissue: liver (precision-cut liver slices)

Tsubota, T.; Nakakura, T.; Shiotsuki, T. Molecular characterization and enzymatic analysis of juvenile hormone epoxide hydrolase genes in the red flour beetle Tribolium castaneum (2010), Insect Mol. Biol., 19, 399-408.
Organisms: Tribolium castaneum
Protein: Tcjheh-r1 (D0W011), Tcjheh-r3 (D0W013), Tcjheh-r4 (D0W014) (Tcjheh-r1 (D0W011): gene Tcjheh-r1; Tcjheh-r3 (D0W013): gene Tcjheh-r3; Tcjheh-r4 (D0W014): gene Tcjheh-r4)
Substrates and products: juvenile hormone III + H2O -> ?; juvenile hormone III + H2O -> ? (product: activity is less than 4 pmol/min/mg protein)
Inhibitors (-): not inhibitory: 3-octylthio-1,1,1-trifluoro-2-propanone; not inhibitory: 3-octylthio-1,1,1-trifluoro-2-propanone; not inhibitory: 3-octylthio-1,1,1-trifluoro-2-propanone
Specific activity: 0.0027 µmol/min/mg (30°C, pH not specified in the publication); 0.093 µmol/min/mg (30°C, pH not specified in the publication)
Cloning: expression in baculoviral system
Names used: Tcjheh-r1; Tcjheh-r3

Bhattacharya, P.; Sen, N.; Hoyer, P.B.; Keating, A.F. Ovarian expressed microsomal epoxide hydrolase: Role in detoxification of 4-vinylcyclohexene diepoxide and regulation by phosphatidylinositol-3 kinase signaling (2011), Toxicol. Appl. Pharmacol., 258, 118-123.
Organisms: Mus musculus, Rattus norvegicus
Protein: Ephx1 (P07687) [Rattus norvegicus]
Natural substrates and products: 7,12-dimethylbenz[a]anthracene + 3 H2O -> 7,12-dimethylbenz[a]anthracene-3,4-diol-1,2-epoxide [Rattus norvegicus]; cis-stilbene oxide + H2O -> (+)-(1R,2R)-1,2-diphenylethane-1,2-diol [Rattus norvegicus]
Substrates and products: 4-vinylcyclohexene + H2O -> ? [Rattus norvegicus]; 4-vinylcyclohexene + H2O -> ? (product: after exposure of ovary to 4-vinylcyclohexene, an inactive tetrol metabolite 4-(1,2-dihydroxy)ethyl-1,2-dihydroxycyclohexane can be formed, potentially through detoxification action of mEH) [Mus musculus]; 7,12-dimethylbenz[a]anthracene + 3 H2O -> 7,12-dimethylbenz[a]anthracene-3,4-diol-1,2-epoxide (product: bioactivation reaction) [Mus musculus]
Inhibitors (-): Cyclohexene oxide (using a post-natal day 4 Fischer 344 rat whole ovary culture system, inhibition of mEH using cyclohexene oxide during 4-vinylcyclohexene exposure results in a greater loss of primordial and small primary follicles relative to 4-vinylcyclohexene-treated ovaries. Also, relative to controls, mEH mRNA is increased on day 4 of 4-vinylcyclohexene exposure, followed by increased mEH protein after 6 days. Inhibition of PI3K signaling increases mEH mRNA and protein expression) [Rattus norvegicus]
Expression: enzyme mRNA and protein level do not change until 4 days after 4-vinylcyclohexene diepoxide exposure (0.03 mM) [Rattus norvegicus]; up-regulated (exposure to 4-vinylcyclohexene results in increased mRNA and protein expression of microsomal epoxide hydrolase) [Mus musculus]; up-regulated (inhibition of PI3K signaling increases mEH mRNA and protein expression. In a post-natal day 4 Fischer 344 rat whole ovary culture system, mEH mRNA is increased on day 4 of 4-vinylcyclohexene exposure, followed by increased mEH protein after 6 days) [Rattus norvegicus]; up-regulated (the enzyme's protein level is significantly increased by phosphatidyinositol-3 kinase inhibition by 221% on day 4 and 14% on day 6 relative to control-treated ovaries) [Rattus norvegicus]
Localisation: microsome [Rattus norvegicus]
Source tissue: ovary [Rattus norvegicus]; ovary (exposure to 4-vinylcyclohexene results in increased mRNA and protein expression of microsomal epoxide hydrolase, and an inactive tetrol metabolite 4-(1,2-dihydroxy)ethyl-1,2-dihydroxycyclohexane can be formed in mouse ovarian follicles, potentially through detoxification action of mEH) [Mus musculus]; ovary (using a post-natal day 4 Fischer 344 rat whole ovary culture system, inhibition of mEH using cyclohexene oxide during 4-vinylcyclohexene exposure results in a greater loss of primordial and small primary follicles relative to 4-vinylcyclohexene-treated ovaries. Also, relative to controls, mEH mRNA is increased on day 4 of 4-vinylcyclohexene exposure, followed by increased mEH protein after 6 days. Inhibition of PI3K signaling increases mEH mRNA and protein expression) [Rattus norvegicus]
Names used: mEH [Mus musculus, Rattus norvegicus]

Kamita, S.G.; Oshita, G.H.; Wang, P.; Morisseau, C.; Hammock, B.D.; Nandety, R.S.; Falk, B.W. Characterization of Hovi-mEH1, a microsomal epoxide hydrolase from the glassy-winged sharpshooter Homalodisca vitripennis (2013), Arch. Insect Biochem. Physiol., 83, 171-179.
Organisms: Homalodisca vitripennis
Protein: meh1 (S4UPN4) (glassy-winged sharpshooter)
Natural substrates and products: cis-stilbene oxide + H2O -> (+)-(1R,2R)-1,2-diphenylethane-1,2-diol
Substrates and products: 14,15-epoxyeicosatrienoic acid + H2O -> ?; juvenile hormone III + H2O -> ?; no activity with trans-stilbene oxide; trans-diphenylpropene oxide + H2O -> ?
KM: 0.0138 mM for juvenile hormone III (at pH 8.0 and 30°C)
kcat: 0.03 s-1 for juvenile hormone III (at pH 8.0 and 30°C)
Specific activity: 0.00036 µmol/min/mg (with 14,15-epoxyeicosatrienoic acid as substrate, at pH 8.0 and 30°C); 0.0013 µmol/min/mg (with trans-diphenylpropene oxide as substrate, at pH 7.0 and 30°C); 0.0293 µmol/min/mg (with juvenile hormone III as substrate, at pH 8.0 and 30°C); 0.0475 µmol/min/mg (with cis-stilbene oxide as substrate, at pH 7.0 and 30°C)
Localisation: microsome
Subunits: x * 52100, SDS-PAGE; x * 52108, calculated from amino acid sequence
Molecular weight: 52100 Da (x * 52100, SDS-PAGE); 52108 Da (x * 52108, calculated from amino acid sequence)
pI: 7 (calculated from amino acid sequence)
Cloning: expressed in Sf-9 insect cells
Names used: mEH1; xenobiotic epoxide hydrolase

Chen, J.Y.; Chen, W.N.; Jiao, B.Y.; Lin, W.S.; Wu, Y.L.; Liu, L.L.; Lin, X. Hepatitis B spliced protein (HBSP) promotes the carcinogenic effects of benzo [alpha] pyrene by interacting with microsomal epoxide hydrolase and enhancing its hydrolysis activity (2014), BMC Cancer, 14, 282.
Organisms: Homo sapiens, Mus musculus
Protein: EPHX1 (P07099) [Homo sapiens]
Activators (+): hepatitis B spliced protein (enhances hydrolysis activity of microsomal epoxide hydrolase) [Mus musculus, Homo sapiens]
Localisation: microsome [Mus musculus, Homo sapiens]
Source tissue: Huh-7 cell [Homo sapiens]; liver [Mus musculus]
Names used: EPHX1 [Mus musculus, Homo sapiens]; mEH [Mus musculus, Homo sapiens]

Kamita, S.G.; Yamamoto, K.; Dadala, M.M.; Pha, K.; Morisseau, C.; Escaich, A.; Hammock, B.D. Cloning and characterization of a microsomal epoxide hydrolase from Heliothis virescens (2013), Insect Biochem. Mol. Biol., 43, 219-228.
Organisms: Heliothis virescens
Protein: L7R9X8
Natural substrates and products: cis-stilbene oxide + H2O -> (+)-(1R,2R)-1,2-diphenylethane-1,2-diol; juvenile hormone III + H2O -> ? (poor substrate); trans-diphenylpropene oxide + H2O -> ?; trans-stilbene oxide + H2O -> ?
Substrates and products: cyano(2-methoxynaphthalen-6-yl)methyl trans-(2-(3-phenyloxiran-2-yl))acetate + H2O -> ?; cyano(2-methoxynaphthalen-6-yl)methyl trans-2-(3-propyloxiran-2-yl)acetate + H2O -> ?; cyano(6-methoxy-naphthalen-2-yl)methyl oxiran-2-ylmethyl carbonate + H2O -> ?; cyano(6-methoxy-naphthalen-2-yl)methyl trans-[(3-phenyloxiran-2-yl)methyl]carbonate + H2O -> ?; cyano-(6-methoxy-naphthalen-2-yl)-methyl 3,3-dimethyl-oxiranylmethyl carbonate + H2O -> ?; cyano-(6-methoxy-naphthalen-2-yl)-methyl trans-((3-ethyl-oxiran-2-yl)methyl) carbonate + H2O -> ?
KM: 0.0032 mM for juvenile hormone III (in 100 mM sodium phosphate, pH 8.0, at 30°C)
kcat: 0.002 s-1 for juvenile hormone III (in 100 mM sodium phosphate, pH 8.0, at 30°C)
kcat/KM: 630 mM-1 s-1 for juvenile hormone III (in 100 mM sodium phosphate, pH 8.0, at 30°C)
Specific activity: 0.00003 µmol/min/mg (with cyano(6-methoxy-naphthalen-2-yl)methyl oxiran-2-ylmethyl carbonate as substrate, in 100 mM sodium phosphate, pH 8.0, at 30°C); 0.0001 µmol/min/mg (with trans-diphenylpropene oxide as substrate, in 100 mM sodium phosphate, pH 8.0, at 30°C); 0.0003 µmol/min/mg (with trans-stilbene oxide as substrate, in 100 mM sodium phosphate, pH 8.0, at 30°C); 0.0017 µmol/min/mg (with juvenile hormone III as substrate, in 100 mM sodium phosphate, pH 8.0, at 30°C); 0.0037 µmol/min/mg (with cyano-(6-methoxy-naphthalen-2-yl)-methyl 3,3-dimethyl-oxiranylmethyl carbonate as substrate, in 100 mM sodium phosphate, pH 8.0, at 30°C); 0.0458 µmol/min/mg (with cis-stilbene oxide as substrate, in 100 mM sodium phosphate, pH 8.0, at 30°C); 0.122 µmol/min/mg (with cyano-(6-methoxy-naphthalen-2-yl)-methyl trans-((3-ethyl-oxiran-2-yl)methyl) carbonate as substrate, in 100 mM sodium phosphate, pH 8.0, at 30°C); 0.138 µmol/min/mg (with cyano(2-methoxynaphthalen-6-yl)methyl trans-(2-(3-phenyloxiran-2-yl))acetate as substrate, in 100 mM sodium phosphate, pH 8.0, at 30°C); 0.816 µmol/min/mg (with cyano(6-methoxy-naphthalen-2-yl)methyl trans-[(3-phenyloxiran-2-yl)methyl]carbonate as substrate, in 100 mM sodium phosphate, pH 8.0, at 30°C); 1.18 µmol/min/mg (with cyano(2-methoxynaphthalen-6-yl)methyl trans-2-(3-propyloxiran-2-yl)acetate as substrate, in 100 mM sodium phosphate, pH 8.0, at 30°C)
Localisation: microsome
Source tissue: fat body; larva
Subunits: x * 53129, calculated from amino acid sequence
Molecular weight: 53129 Da (x * 53129, calculated from amino acid sequence)
pH optimum: 8 (with juvenile hormone II as substrate)
pI: 7.2 (calculated from amino acid sequence)
Cloning: expressed in Sf9 insect cells
Names used: mEH

Nithipatikom, K.; Endsley, M.P.; Pfeiffer, A.W.; Falck, J.R.; Campbell, W.B. A novel activity of microsomal epoxide hydrolase: metabolism of the endocannabinoid 2-arachidonoylglycerol (2014), J. Lipid Res., 55, 2093-2102.
Organisms: Homo sapiens
Natural substrates and products: cis-stilbene oxide + H2O -> (+)-(1R,2R)-1,2-diphenylethane-1,2-diol
Substrates and products: 2-arachidonoylglycerol + H2O -> arachidonic acid + glycerol; no activity with 14,15-epoxyexicosatrienoic acid
Inhibitors (-): 10-hydroxystearamide; 3-(decylthio)-1,1,1-trifluoropropan-2-one (moderate inhibition); 3-(dodecylthio)-1,1,1-trifluoropropan-2-one (moderate inhibition); 3-(octylthio)-1,1,1-trifluoropropan-2-one (moderate inhibition); methoxyarachidonyl fluorophosphate
IC50: 0.0000079 mM for methoxyarachidonyl fluorophosphate (at pH 7.4 and 37°C)
KM: 0.042 mM for 2-arachidonoylglycerol (at pH 7.4 and 37°C)
Function: metabolism (the enzyme plays a role in the endocannabinoid signaling and a new arachidonic acid biosynthetic pathway)
Localisation: microsome
Source tissue: Hep-G2 cell; LNCaP cell; PC-3 cell
Names used: EPHX1

Shen, W.; Fang, Y.; Tong, A.; Zhu, Q. Synthesis and structure-activity relationship of acylthiourea derivatives as inhibitors of microsomal epoxide hydrolase (2012), Med. Chem. Res., 21, 4214-4218.
Organisms: Homo sapiens
Natural substrates and products: cis-stilbene oxide + H2O -> (+)-(1R,2R)-1,2-diphenylethane-1,2-diol
Substrates and products: 7,12-dimethylbenz[a]anthracene + H2O -> ?; benzo(a)pyrene 4,5-oxide + H2O -> ?
Inhibitors (-): 1,3-dicyclohexylurea; 1,3-diphenylurea; N-(phenylcarbamothioyl)acetamide; N-(phenylcarbamothioyl)benzamide; N-(pyridin-4-ylcarbamothioyl)acetamide; N-(pyridin-4-ylcarbamothioyl)benzamide; N-(tert-butylcarbamothioyl)acetamide; N-(tert-butylcarbamothioyl)benzamide; N-acetyl-N'-adamantyl thiourea; N-acetyl-N'-[(3-trifluoromethyl-4-bromo)phenyl] thiourea; N-benzoyl-N'-adamantyl thiourea; N-benzoyl-N'-[(3-trifluoromethyl-4-bromo)phenyl] thiourea; N-[(2,6-dichlorophenyl)carbamothioyl]acetamide; N-[(2,6-dichlorophenyl)carbamothioyl]benzamide; N-[(2,6-diethoxyphenyl)carbamothioyl]acetamide; N-[(2,6-diethoxyphenyl)carbamothioyl]benzamide; N-[(2-methoxy-4-methylphenyl)carbamothioyl]acetamide; N-[(2-methoxy-4-methylphenyl)carbamothioyl]benzamide; N-[(2-methoxy-4-nitrophenyl)carbamothioyl]acetamide; N-[(2-methoxy-4-nitrophenyl)carbamothioyl]benzamide; N-[(2-methylphenyl)carbamothioyl]acetamide; N-[(2-methylphenyl)carbamothioyl]benzamide; N-[(4-bromonaphthalen-1-yl)carbamothioyl]acetamide; N-[(4-bromonaphthalen-1-yl)carbamothioyl]benzamide; N-[(4-bromophenyl)carbamothioyl]acetamide; N-[(4-bromophenyl)carbamothioyl]benzamide; N-[(4-chlorophenyl)carbamothioyl]acetamide; N-[(4-chlorophenyl)carbamothioyl]benzamide; N-[(4-phenoxyphenyl)carbamothioyl]acetamide; N-[(4-phenoxyphenyl)carbamothioyl]benzamide; N-[[4-(morpholin-4-yl)phenyl]carbamothioyl]acetamide; N-[[4-(morpholin-4-yl)phenyl]carbamothioyl]benzamide
IC50: 0.00016 mM for 1,3-dicyclohexylurea (pH and temperature not specified in the publication); 0.00101 mM for N-benzoyl-N'-adamantyl thiourea (pH and temperature not specified in the publication); 0.00112 mM for N-acetyl-N'-adamantyl thiourea (pH and temperature not specified in the publication); 0.00117 mM for N-benzoyl-N'-[(3-trifluoromethyl-4-bromo)phenyl] thiourea (pH and temperature not specified in the publication); 0.0012 mM for 1,3-diphenylurea (pH and temperature not specified in the publication); 0.00129 mM for N-(phenylcarbamothioyl)benzamide (pH and temperature not specified in the publication); 0.00139 mM for N-acetyl-N'-[(3-trifluoromethyl-4-bromo)phenyl] thiourea (pH and temperature not specified in the publication); 0.0015 mM for N-[(2-methylphenyl)carbamothioyl]acetamide (pH and temperature not specified in the publication); 0.00158 mM for N-(tert-butylcarbamothioyl)benzamide (pH and temperature not specified in the publication); 0.00164 mM for N-[(4-bromophenyl)carbamothioyl]acetamide (pH and temperature not specified in the publication); 0.00164 mM for N-[(4-chlorophenyl)carbamothioyl]benzamide (pH and temperature not specified in the publication); 0.00165 mM for N-[(2-methoxy-4-nitrophenyl)carbamothioyl]benzamide (pH and temperature not specified in the publication); 0.00169 mM for N-[(2-methoxy-4-methylphenyl)carbamothioyl]acetamide (pH and temperature not specified in the publication); 0.00172 mM for N-[[4-(morpholin-4-yl)phenyl]carbamothioyl]benzamide (pH and temperature not specified in the publication); 0.00187 mM for N-[(2-methoxy-4-nitrophenyl)carbamothioyl]acetamide (pH and temperature not specified in the publication); 0.00188 mM for N-[(4-bromonaphthalen-1-yl)carbamothioyl]benzamide (pH and temperature not specified in the publication); 0.00204 mM for N-[(2,6-diethoxyphenyl)carbamothioyl]benzamide (pH and temperature not specified in the publication); 0.00207 mM for N-(pyridin-4-ylcarbamothioyl)acetamide (pH and temperature not specified in the publication); 0.0021 mM for N-[(4-phenoxyphenyl)carbamothioyl]benzamide (pH and temperature not specified in the publication); 0.00215 mM for N-[(2,6-dichlorophenyl)carbamothioyl]benzamide (pH and temperature not specified in the publication); 0.00221 mM for N-[(4-chlorophenyl)carbamothioyl]acetamide (pH and temperature not specified in the publication); 0.00228 mM for N-(pyridin-4-ylcarbamothioyl)benzamide (pH and temperature not specified in the publication); 0.00229 mM for N-[(2,6-dichlorophenyl)carbamothioyl]acetamide (pH and temperature not specified in the publication); 0.00235 mM for N-(phenylcarbamothioyl)acetamide (pH and temperature not specified in the publication); 0.00242 mM for N-[(4-bromonaphthalen-1-yl)carbamothioyl]acetamide (pH and temperature not specified in the publication); 0.00253 mM for N-[(2,6-diethoxyphenyl)carbamothioyl]acetamide (pH and temperature not specified in the publication); 0.00254 mM for N-[(2-methoxy-4-methylphenyl)carbamothioyl]benzamide (pH and temperature not specified in the publication); 0.00259 mM for N-[[4-(morpholin-4-yl)phenyl]carbamothioyl]acetamide (pH and temperature not specified in the publication); 0.0027 mM for N-(tert-butylcarbamothioyl)acetamide (pH and temperature not specified in the publication); 0.00344 mM for N-[(4-bromophenyl)carbamothioyl]benzamide (pH and temperature not specified in the publication); 0.00354 mM for N-[(2-methylphenyl)carbamothioyl]benzamide (pH and temperature not specified in the publication); 0.0037 mM for N-[(4-phenoxyphenyl)carbamothioyl]acetamide (pH and temperature not specified in the publication)
Localisation: microsome
Source tissue: liver
Names used: mEH